Organism: Streptococcus mutans UA159
Source: RegPrecise 3
Regulator type: Transcription factor
Regulation mode: repressor
Size: 7 genes in 2 operons
Method: comparative genomics reconstruction; positions are relative to the first gene's start codon

Regulated operons:
Operon sgaT-sgaB-sgaC-sgaH-sgaU-sgaE
  Site: AACACTTGTATGTGTG at -101 (score 5.3)
  sgaT (SMU.270): Ascorbate-specific PTS system, EIIC component
  sgaB (SMU.271): Ascorbate-specific PTS system, EIIB component (EC 2.7.1.69)
  sgaC (SMU.272): Ascorbate-specific PTS system, EIIA component (EC 2.7.1.-)
  sgaH (SMU.273): 3-keto-L-gulonate 6-phosphate decarboxylase
  sgaU (SMU.274): L-xylulose 5-phosphate 3-epimerase (EC 5.1.3.-)
  sgaE (SMU.275): L-ribulose-5-phosphate 4-epimerase (EC 5.1.3.4)
Operon sgaG
  Site: AACACAAGCTTGTGTT at -100 (score 5.7)
  sgaG (SMU.290): Predicted L-ascorbate-6-phosphate lactonase (EC 3.1.1.-)

Regulon: SgaR regulon
Biological process: Ascorbate utilization
Effector: HPr, phosphocarrier protein; SgaB, ascorbate-specific PTS system EIIB component
Regulator family: BglG
Regulator locus tag: SMU.289
Regulog: SgaR - Streptococcaceae
